Reaction: NADH + acetoacetyl-CoA = M_3_Hydroxybutyryl_CoA + NAD(+)
Not balanced or not checked.

The same reaction in each source database:
- ModelSEED: NAD + M_3_Hydroxybutyryl_CoA = NADH + 2 H+ + Acetoacetyl-CoA

Names: BHBDCLOS-RXN.c; 3-Hydroxybutyryl-CoA-reductase; 3_Hydroxybutyryl_CoA_reductase; acetoacetyl-CoA reductase
EC numbers: 1.1.1.36 (acetoacetyl-CoA reductase)
Source identifiers: ModelSEED rxn11381
MetaNetX MNXR136657
